MNXR180547: JM_Cre_550

Reaction: Extracellular Sulfate [side 1] = sulfate [side 2]
Not balanced or not checked. Transport between compartments.
Compounds:
- Extracellular Sulfate (MNXM511931; seedM:cpd30009)
- sulfate (MNXM58; chebi:16189), O4S, charge -2, SMILES O=S(=O)([O-])[O-]

The same reaction in each source database:
- ModelSEED rxn34075 (JM_Cre_550): Extracellular Sulfate [outside] = Sulfate [inside]
